Relations of Homo sapiens SLC25A25 in Comparative Toxicogenomics Database, through Pathway Commons
This database curates links between chemicals and genes. Its gene-to-gene pairs are inferred by rule, often only because both genes are linked to the same chemical, so the cited papers may not show a direct effect.

SLC25A25 is affected by 2,2',4,4'-Tetrabromodiphenyl ether [PMID 19095052]; 2,3,7,8-tetrachlorodibenzodioxine [PMID 21570461, 22298810]; Arsenic [PMID 25304211]; CGP 52608 [PMID 28238834]; Lactic Acid [PMID 30851411]; Licochalcone B [PMID 33647349]; N(alpha)-methyl-L-tryptophan [PMID 31054353]; Zinc deficiency [PMID 18593933]; acrolein [PMID 32699268]; acrylamide [PMID 32763439]; aflatoxin B1 [PMID 27153756]; alpha-pinene [PMID 32699268]; amiodarone [PMID 19774075]; aristolochic acid A [PMID 33212167]; benzo[a]pyrene diol epoxide I [PMID 20382639]; bisphenol A [PMID 33376534]; cisplatin [PMID 21791302, 27392435, 27594783]; cyclosporin A [PMID 25562108, 27989131]; cylindrospermopsin [PMID 24921660]; formaldehyde [PMID 17938736, 20655997]; leflunomide [PMID 28988120, 29427785]; methylmercury chloride [PMID 28001369]; nickel atom [PMID 24768652, 25583101]; ozone [PMID 32699268]; panobinostat [PMID 21791302].
SLC25A25 is affected by paracetamol [PMID 21420995, 32479839, 33387578]; sunitinib [PMID 31533062]; teriflunomide [PMID 29427785]; trichostatin A [PMID 28542535]; urethane [PMID 28818685]; valproic acid [PMID 29154799]; volatile organic compound [PMID 32699268].
SLC25A25 is in a complex with RORA.